Ortholog: insulin-like growth factor 1
KEGG ortholog K05459
Symbol: IGF1

[Pathways]
EGFR tyrosine kinase inhibitor resistance (map01521)
Endocrine resistance (map01522)
MAPK signaling pathway (map04010)
Ras signaling pathway (map04014)
Rap1 signaling pathway (map04015)
HIF-1 signaling pathway (map04066)
FoxO signaling pathway (map04068)
Hormone signaling (map04081)
Oocyte meiosis (map04114)
p53 signaling pathway (map04115)
mTOR signaling pathway (map04150)
PI3K-Akt signaling pathway (map04151)
AMPK signaling pathway (map04152)
Longevity regulating pathway (map04211)
Longevity regulating pathway - multiple species (map04213)
Focal adhesion (map04510)
Integrin signaling (map04518)
Signaling pathways regulating pluripotency of stem cells (map04550)
Long-term depression (map04730)
Inflammatory mediator regulation of TRP channels (map04750)
map04900 (map04900)
Ovarian steroidogenesis (map04913)
Progesterone-mediated oocyte maturation (map04914)
Growth hormone synthesis, secretion and action (map04935)
Aldosterone-regulated sodium reabsorption (map04960)
Pathways in cancer (map05200)
Transcriptional misregulation in cancer (map05202)
Proteoglycans in cancer (map05205)
Glioma (map05214)
Prostate cancer (map05215)
Melanoma (map05218)
Breast cancer (map05224)
Hypertrophic cardiomyopathy (map05410)
Dilated cardiomyopathy (map05414)

[Diseases]
Malignant pleural mesothelioma (H00015)
Insulin-like growth factor I deficiency (H02040)

[Functional classification]
KEGG Orthology (KO) > Brite Hierarchies > Protein families: signaling and cellular processes > Cytokines and neuropeptides
Cytokines and neuropeptides > Cytokines > Growth factors (RTK binding)

[Genes in model organisms]
Homo sapiens (human): IGF1
Mus musculus (house mouse): Igf1
Drosophila melanogaster (fruit fly): Ilp6
Rattus norvegicus (rat): Igf1
Danio rerio (zebrafish): igf1

[Cross-references]
GO: 0005159

[References]
de Pagter-Holthuizen P et al. Organization of the human genes for insulin-like growth factors I and II. FEBS Lett 195:179-84 (1986) PMID:3002851
Zoidis E et al. Stimulation of glucose transport in osteoblastic cells by parathyroid hormone and insulin-like growth factor I. Mol Cell Biochem 348:33-42 (2011) doi:10.1007/s11010-010-0634-z
